CRABP2 (cellular retinoic acid binding protein 2)
Signalling relations curated in SPIKE. Organism: Homo sapiens.

Upstream: RARA regulates (effect not stated) CRABP2 by transcription regulation [Balmer 2005, PMID 16081280]
Interacts with: CCND3 (IP) [PMID 16189514]